An enzyme

[Reaction]
(2S)-2-hydroxy-2-methyl-3-oxobutanoate = (3R)-3-hydroxybutan-2-one + CO2

[Reactions in KEGG]
(S)-2-Acetolactate <=> (R)-Acetoin + CO2 (R02948)

[Substrates]
(2S)-2-hydroxy-2-methyl-3-oxobutanoate

[Products]
(3R)-3-hydroxybutan-2-one; CO2

[Pathways]
Butanoate metabolism (map00650)
C5-Branched dibasic acid metabolism (map00660)
Biosynthesis of secondary metabolites (map01110)

Name of this enzyme: acetolactate decarboxylase
EC 4.1.1.5
Class: Lyases > Carbon-carbon lyases > Carboxy-lyases
Systematic name: (2S)-2-hydroxy-2-methyl-3-oxobutanoate carboxy-lyase [(3R)-3-hydroxybutan-2-one-forming]
Also called: alpha-acetolactate decarboxylase; (S)-2-hydroxy-2-methyl-3-oxobutanoate carboxy-lyase; (S)-2-hydroxy-2-methyl-3-oxobutanoate carboxy-lyase [(R)-2-acetoin-forming]; (S)-2-hydroxy-2-methyl-3-oxobutanoate carboxy-lyase [(3R)-3-hydroxybutan-2-one-forming]

[Orthologs]
acetolactate decarboxylase (alsD, budA, K01575)

[History]
EC 4.1.1.5 created 1961

[References]
Hill RK et al. Stereochemistry of valine and isoleucine biosynthesis. IV. Synthesis, configuration, and enzymatic specificity of alpha-acetolactate and alpha-aceto-alpha-hydroxybutyrate. Bioorg Chem 8:175-189 (1979)
Stormer FC. Isolation of crystalline pH 6 acetolactate-forming enzyme from Aerobacter aerogenes. J Biol Chem 242:1756-9 (1967) PMID:6024768
